(2,5-Anhydro-Man)1 (GlcA)5 (GlcNAc)5
KEGG glycan G12001

Properties
* Mass: 2058.7
* Composition: (2,5-Anhydro-Man)1 (GlcA)5 (GlcNAc)5
